papla-GEM: Reactions with no subsystem (part 8 of 8)
Organism: Papiliotrema laurentii
1432 reactions and 325 genes.

- diglyceride (1-18:1, 2-18:2) + CTP → phosphatidate (1-18:1, 2-18:2) + H+ + CDP in the endoplasmic reticulum membrane. DAG kinase (1-18:1, 2-18:2), endoplasmic reticulum membrane, encoded by PAPLA_05258.
- phosphatidate (1-18:1, 2-18:2) + H2O → diglyceride (1-18:1, 2-18:2) + phosphate in the endoplasmic reticulum membrane. PA phosphatase (1-18:1, 2-18:2), endoplasmic reticulum membrane, encoded by PAPLA_05530.
- diglyceride (1-18:1, 2-18:2) + CDP-choline → phosphatidylcholine (1-18:1, 2-18:2) + H+ + CMP in the endoplasmic reticulum membrane. cholinephosphotransferase (1-18:1, 2-18:2), endoplasmic reticulum membrane, encoded by PAPLA_02595.
- diglyceride (1-18:1, 2-18:2) + CDP-ethanolamine → phosphatidylethanolamine (1-18:1, 2-18:2) + H+ + CMP in the endoplasmic reticulum membrane. ethanolaminephosphotransferase (1-18:1, 2-18:2), endoplasmic reticulum membrane, encoded by PAPLA_02595.
- phosphatidylethanolamine (1-18:1, 2-18:2) [endoplasmic reticulum membrane] → 0.28044 C18:2 chain [cytoplasm] + 0.74201 phosphatidylethanolamine backbone [cytoplasm] + 0.28246 C18:1 chain [cytoplasm]. phosphatidylethanolamine (1-18:1, 2-18:2) [endoplasmic reticulum membrane] SLIME rxn, no gene assigned.
- diglyceride (1-18:1, 2-18:2) [endoplasmic reticulum membrane] → 0.28044 C18:2 chain [cytoplasm] + 0.61896 diglyceride backbone [endoplasmic reticulum membrane] + 0.28246 C18:1 chain [cytoplasm]. diglyceride (1-18:1, 2-18:2) [endoplasmic reticulum membrane] SLIME rxn, no gene assigned.
- CMP [cytoplasm] ⇌ CMP [endoplasmic reticulum membrane]. CMP transport, cytoplasm-ER membrane, no gene assigned.
- CDP-ethanolamine [cytoplasm] ⇌ CDP-ethanolamine [endoplasmic reticulum membrane]. CDP-ethanolamine transport, cytoplasm-ER membrane, no gene assigned.
- CDP-choline [cytoplasm] ⇌ CDP-choline [endoplasmic reticulum membrane]. CDP-choline transport, cytoplasm-ER membrane, no gene assigned.
- ATP [cytoplasm] ⇌ ATP [endoplasmic reticulum membrane]. ATP transport, cytoplasm-ER membrane, no gene assigned.
- AMP [cytoplasm] ⇌ AMP [endoplasmic reticulum membrane]. AMP transport, cytoplasm-ER membrane, no gene assigned.
- lauroyl-CoA [cytoplasm] ⇌ lauroyl-CoA [lipid particle]. lauroyl-CoA transport, cytoplasm-lipid particle, no gene assigned.
- myristoyl-CoA [cytoplasm] ⇌ myristoyl-CoA [lipid particle]. myristoyl-CoA transport, cytoplasm-lipid particle, no gene assigned.
- palmitoleoyl-CoA(4-) [cytoplasm] ⇌ palmitoleoyl-CoA(4-) [lipid particle]. palmitoleoyl-CoA transport, cytoplasm-lipid particle, no gene assigned.
- glycerol 3-phosphate [cytoplasm] ⇌ glycerol 3-phosphate [lipid particle]. glycerol 3-phosphate transport, cytoplasm-lipid particle, no gene assigned.
- NADPH [cytoplasm] ⇌ NADPH [lipid particle]. NADPH transport, cytoplasm-lipid particle, no gene assigned.
- ATP [cytoplasm] ⇌ ATP [lipid particle]. ATP transport, cytoplasm-lipid particle, no gene assigned.
- AMP [cytoplasm] ⇌ AMP [lipid particle]. AMP transport, cytoplasm-lipid particle, no gene assigned.
- diphosphate [cytoplasm] ⇌ diphosphate [lipid particle]. diphosphate transport, cytoplasm-lipid particle, no gene assigned.
- H2O [cytoplasm] ⇌ H2O [lipid particle]. H2O transport, cytoplasm-lipid particle, no gene assigned.
- docosanoyl-CoA [lipid particle] ⇌ docosanoyl-CoA [cytoplasm]. docosanoyl-CoA transport, lipid particle-cytoplasm, no gene assigned.
- docosanoyl-CoA [cytoplasm] ⇌ docosanoyl-CoA [endoplasmic reticulum membrane]. docosanoyl-CoA transport, cytoplasm-ER membrane, no gene assigned.
- docosanoyl-CoA [cell envelope] ⇌ docosanoyl-CoA [cytoplasm]. docosanoyl-CoA transport, cell envelope-cytoplasm, no gene assigned.
- tetracosanoyl-CoA [lipid particle] ⇌ tetracosanoyl-CoA [cytoplasm]. tetracosanoyl-CoA transport, lipid particle-cytoplasm, no gene assigned.
- tetracosanoyl-CoA [cytoplasm] ⇌ tetracosanoyl-CoA [endoplasmic reticulum]. tetracosanoyl-CoA transport, no gene assigned.
- tetracosanoyl-CoA [cytoplasm] ⇌ tetracosanoyl-CoA [endoplasmic reticulum membrane]. tetracosanoyl-CoA transport, cytoplasm-ER membrane, no gene assigned.
- tetracosanoyl-CoA [cell envelope] ⇌ tetracosanoyl-CoA [cytoplasm]. tetracosanoyl-CoA transport, cell envelope-cytoplasm, no gene assigned.
- hexacosanoyl-CoA [lipid particle] ⇌ hexacosanoyl-CoA [cytoplasm]. hexacosanoyl-CoA transport, lipid particle-cytoplasm, no gene assigned.
- hexacosanoyl-CoA [cytoplasm] ⇌ hexacosanoyl-CoA [endoplasmic reticulum]. hexacosanoyl-CoA transport, no gene assigned.
- hexacosanoyl-CoA [cytoplasm] ⇌ hexacosanoyl-CoA [endoplasmic reticulum membrane]. hexacosanoyl-CoA transport, cytoplasm-ER membrane, no gene assigned.
- hexacosanoyl-CoA [cell envelope] ⇌ hexacosanoyl-CoA [cytoplasm]. hexacosanoyl-CoA transport, cell envelope-cytoplasm, no gene assigned.
- ATP [cytoplasm] ⇌ ATP [cell envelope]. ATP transport, cytoplasm-cell envelope, no gene assigned.
- ADP [cytoplasm] ⇌ ADP [cell envelope]. ADP transport, cytoplasm-cell envelope, no gene assigned.
- H+ [cytoplasm] ⇌ H+ [cell envelope]. H+ transport, cytoplasm-cell envelope, no gene assigned.
- H2O [cytoplasm] ⇌ H2O [cell envelope]. H2O transport, cytoplasm-cell envelope, no gene assigned.
- phosphate [cytoplasm] ⇌ phosphate [cell envelope]. phosphate transport, cytoplasm-cell envelope, no gene assigned.
- 1-(sn-glycero-3-phospho)-1D-myo-inositol [cell envelope] ⇌ 1-(sn-glycero-3-phospho)-1D-myo-inositol [cytoplasm]. 1-(sn-glycero-3-phospho)-1D-myo-inositol transport, cell envelope-cytoplasm, no gene assigned.
- icosanoyl-CoA [cell envelope] ⇌ icosanoyl-CoA [cytoplasm]. icosanoyl-CoA transport, cell envelope-cytoplasm, no gene assigned.
- icosanoyl-CoA [cytoplasm] ⇌ icosanoyl-CoA [endoplasmic reticulum membrane]. icosanoyl-CoA transport, cytoplasm-ER membrane, no gene assigned.
- H2O [cytoplasm] ⇌ H2O [vacuolar membrane]. H2O transport, cytoplasm-vacuolar membrane, no gene assigned.
- phosphate [cytoplasm] ⇌ phosphate [vacuolar membrane]. phosphate transport, cytoplasm-vacuolar membrane, no gene assigned.
- H+ [cytoplasm] ⇌ H+ [vacuolar membrane]. H+ transport, cytoplasm-vacuolar membrane, no gene assigned.
- ATP [cytoplasm] ⇌ ATP [vacuolar membrane]. ATP transport, cytoplasm-vacuolar membrane, no gene assigned.
- ADP [cytoplasm] ⇌ ADP [vacuolar membrane]. ADP transport, cytoplasm-vacuolar membrane, no gene assigned.
- CO2 [cytoplasm] ⇌ CO2 [vacuolar membrane]. carbon dioxide transport, cytoplasm-vacuolar membrane, no gene assigned.
- H2O [cytoplasm] ⇌ H2O [Golgi membrane]. H2O transport, cytoplasm-Golgi membrane, no gene assigned.
- phosphate [cytoplasm] ⇌ phosphate [Golgi membrane]. phosphate transport, cytoplasm-Golgi membrane, no gene assigned.
- H+ [cytoplasm] ⇌ H+ [Golgi membrane]. H+ transport, cytoplasm-Golgi membrane, no gene assigned.
- CO2 [cytoplasm] ⇌ CO2 [Golgi membrane]. carbon dioxide transport, cytoplasm-Golgi membrane, no gene assigned.
- ATP [cytoplasm] ⇌ ATP [Golgi membrane]. ATP transport, cytoplasm-Golgi membrane, no gene assigned.
- ADP [cytoplasm] ⇌ ADP [Golgi membrane]. ADP transport, cytoplasm-Golgi membrane, no gene assigned.
- H2O [cytoplasm] ⇌ H2O [mitochondrial membrane]. H2O transport, cytoplasm-mitochondrial membrane, no gene assigned.
- CO2 [cytoplasm] ⇌ CO2 [mitochondrial membrane]. carbon dioxide transport, cytoplasm-mitochondrial membrane, no gene assigned.
- palmitoleoyl-CoA(4-) [cytoplasm] ⇌ palmitoleoyl-CoA(4-) [mitochondrial membrane]. palmitoleoyl-CoA transport, cytoplasm-mitochondrial membrane, no gene assigned.
- oleoyl-CoA [cytoplasm] ⇌ oleoyl-CoA [mitochondrial membrane]. oleoyl-CoA transport, cytoplasm-mitochondrial membrane, no gene assigned.
- 1-acylglycerophosphocholine (18:0) + oleoyl-CoA → phosphatidylcholine (1-18:0, 2-18:1) + CoA in the mitochondrial membrane. lysoPC acyltransferase (1-18:0, 2-18:1), mitochondrial membrane, no gene assigned.
- 1-acylglycerophosphocholine (18:1) + oleoyl-CoA → phosphatidylcholine (1-18:1, 2-18:1) + CoA in the mitochondrial membrane. lysoPC acyltransferase (1-18:1, 2-18:1), mitochondrial membrane, no gene assigned.
- CoA [mitochondrial membrane] ⇌ CoA [cytoplasm]. coenzyme A transport, mitochondrial membrane-cytoplasm, no gene assigned.
- ergosteryl palmitoleate [endoplasmic reticulum membrane] ⇌ ergosteryl palmitoleate [lipid particle]. ergosteryl palmitoleate transport, ER membrane-lipid particle, no gene assigned.
- ergosteryl oleate [endoplasmic reticulum membrane] ⇌ ergosteryl oleate [lipid particle]. ergosteryl oleate transport, ER membrane-lipid particle, no gene assigned.
- episteryl palmitoleate [endoplasmic reticulum membrane] ⇌ episteryl palmitoleate [lipid particle]. episteryl palmitoleate transport, ER membrane-lipid particle, no gene assigned.
- H2O + episteryl palmitoleate → H+ + palmitoleate + episterol in the lipid particle. episteryl ester hydrolase (16:1), lipid particle (EC 3.1.1.13), encoded by PAPLA_01472.
- episteryl oleate [endoplasmic reticulum membrane] ⇌ episteryl oleate [lipid particle]. episteryl oleate transport, ER membrane-lipid particle, no gene assigned.
- H2O + episteryl oleate → H+ + oleate + episterol in the lipid particle. episteryl ester hydrolase (18:1), lipid particle (EC 3.1.1.13), encoded by PAPLA_01472.
- fecosteryl palmitoleate [endoplasmic reticulum membrane] ⇌ fecosteryl palmitoleate [lipid particle]. fecosteryl palmitoleate transport, ER membrane-lipid particle, no gene assigned.
- H2O + fecosteryl palmitoleate → fecosterol + H+ + palmitoleate in the lipid particle. fecosteryl ester hydrolase (16:1), lipid particle (EC 3.1.1.13), encoded by PAPLA_01472.
- fecosteryl oleate [endoplasmic reticulum membrane] ⇌ fecosteryl oleate [lipid particle]. fecosteryl oleate transport, ER membrane-lipid particle, no gene assigned.
- H2O + fecosteryl oleate → fecosterol + H+ + oleate in the lipid particle. fecosteryl ester hydrolase (18:1), lipid particle (EC 3.1.1.13), encoded by PAPLA_01472.
- lanosteryl palmitoleate [endoplasmic reticulum membrane] ⇌ lanosteryl palmitoleate [lipid particle]. lanosteryl palmitoleate transport, ER membrane-lipid particle, no gene assigned.
- H2O + lanosteryl palmitoleate → H+ + palmitoleate + lanosterol in the lipid particle. lanosteryl ester hydrolase (16:1), lipid particle (EC 3.1.1.13), encoded by PAPLA_01472.
- lanosteryl oleate [endoplasmic reticulum membrane] ⇌ lanosteryl oleate [lipid particle]. lanosteryl oleate transport, ER membrane-lipid particle, no gene assigned.
- H2O + lanosteryl oleate → H+ + oleate + lanosterol in the lipid particle. lanosteryl ester hydrolase (18:1), lipid particle (EC 3.1.1.13), encoded by PAPLA_01472.
- zymosteryl palmitoleate [endoplasmic reticulum membrane] ⇌ zymosteryl palmitoleate [lipid particle]. zymosteryl palmitoleate transport, ER membrane-lipid particle, no gene assigned.
- H2O + zymosteryl palmitoleate → H+ + zymosterol + palmitoleate in the lipid particle. zymosteryl ester hydrolase (16:1), lipid particle (EC 3.1.1.13), encoded by PAPLA_01472.
- zymosteryl oleate [endoplasmic reticulum membrane] ⇌ zymosteryl oleate [lipid particle]. zymosteryl oleate transport, ER membrane-lipid particle, no gene assigned.
- H2O + zymosteryl oleate → H+ + zymosterol + oleate in the lipid particle. zymosteryl ester hydrolase (18:1), lipid particle (EC 3.1.1.13), encoded by PAPLA_01472.
- cerotic acid [cell envelope] ⇌ cerotic acid [endoplasmic reticulum membrane]. cerotic acid transport, cell envelope-ER membrane, no gene assigned.
- cerotic acid [endoplasmic reticulum membrane] ⇌ cerotic acid [lipid particle]. cerotic acid transport, ER membrane-lipid particle, no gene assigned.
- cerotic acid [endoplasmic reticulum membrane] ⇌ cerotic acid [endoplasmic reticulum]. cerotic acid transport, ER membrane-ER, no gene assigned.
- zymosteryl palmitoleate [endoplasmic reticulum membrane] ⇌ zymosteryl palmitoleate [cell envelope]. zymosteryl palmitoleate transport, ER membrane-cell envelope, no gene assigned.
- H2O + zymosteryl palmitoleate → H+ + zymosterol + palmitoleate in the cell envelope. zymosteryl ester hydrolase (16:1), cell envelope (EC 3.1.1.13), encoded by PAPLA_01472.
- zymosteryl oleate [endoplasmic reticulum membrane] ⇌ zymosteryl oleate [cell envelope]. zymosteryl oleate transport, ER membrane-cell envelope, no gene assigned.
- H2O + zymosteryl oleate → H+ + zymosterol + oleate in the cell envelope. zymosteryl ester hydrolase (18:1), cell envelope (EC 3.1.1.13), encoded by PAPLA_01472.
- phosphate [endoplasmic reticulum] → phosphate [endoplasmic reticulum membrane]. phosphate transport, ER-ER membrane, no gene assigned.
- H+ [mitochondrion] ⇌ H+ [mitochondrial membrane]. H+ transport, mitochondrion-mitochondrial membrane, no gene assigned.
- CMP [mitochondrion] ⇌ CMP [mitochondrial membrane]. CMP transport, mitochondrion-mitochondrial membrane, no gene assigned.
- phosphate [mitochondrion] ⇌ phosphate [mitochondrial membrane]. phosphate transport, mitochondrion-mitochondrial membrane, no gene assigned.
- diphosphate [mitochondrion] ⇌ diphosphate [mitochondrial membrane]. diphosphate transport, mitochondrion-mitochondrial membrane, no gene assigned.
- ATP + H2O → ADP + H+ + phosphate in the cytoplasm. non-growth associated maintenance reaction, no gene assigned.
- linoleate + ATP + CoA → linoleoyl-CoA + AMP + diphosphate in the peroxisome. fatty-acid--CoA ligase (linoleate), peroxisome, encoded by PAPLA_01188 or PAPLA_04263.
- 1-acyl-sn-glycerol 3-phosphate (18:1) + H2O → 1-monoglyceride (18:1) + phosphate in the vacuolar membrane. lysoPA phosphatase (18:1), vacuolar membrane, encoded by PAPLA_05340.
- 1-acylglycerophosphocholine (18:0) + linoleoyl-CoA → phosphatidylcholine (1-18:0, 2-18:2) + CoA in the mitochondrial membrane. lysoPC acyltransferase (1-18:0, 2-18:2), mitochondrial membrane, no gene assigned.
- 1-acylglycerophosphocholine (18:1) + linoleoyl-CoA → phosphatidylcholine (1-18:1, 2-18:2) + CoA in the mitochondrial membrane. lysoPC acyltransferase (1-18:1, 2-18:2), mitochondrial membrane, no gene assigned.
- phosphatidylcholine (1-18:1, 2-18:1) + H2O → 1-acylglycerophosphocholine (18:1) + H+ + oleate in the cell envelope. PC phospholipase B (1-18:1, 2-18:1), cell envelope, encoded by PAPLA_05497.
- 1-acylglycerophosphocholine (18:1) + H2O → H+ + sn-glycero-3-phosphocholine + oleate in the cell envelope. LPC phospholipase B (18:1), cell envelope, encoded by PAPLA_05497.
- phosphatidylcholine (1-18:1, 2-18:2) + H2O → linoleate + 1-acylglycerophosphocholine (18:1) + H+ in the cell envelope. PC phospholipase B (1-18:1, 2-18:2), cell envelope, encoded by PAPLA_05497.
- phosphatidylcholine (1-18:1, 2-18:1) + H2O → phosphatidate (1-18:1, 2-18:1) + choline + H+ in the cell envelope. PC phospholipase D (1-18:1, 2-18:1), cell envelope, encoded by PAPLA_05089 or PAPLA_05090 or PAPLA_05214.
- phosphatidylcholine (1-18:1, 2-18:2) + H2O → phosphatidate (1-18:1, 2-18:2) + choline + H+ in the cell envelope. PC phospholipase D (1-18:1, 2-18:2), cell envelope, encoded by PAPLA_05089 or PAPLA_05090 or PAPLA_05214.
- phosphatidylethanolamine (1-18:1, 2-18:1) + H2O → 1-acylglycerophosphoethanolamine (18:1) + H+ + oleate in the cell envelope. PE phospholipase B (1-18:1, 2-18:1), cell envelope, encoded by PAPLA_05497.
- 1-acylglycerophosphoethanolamine (18:1) + H2O → sn-glycero-3-phosphoethanolamine + H+ + oleate in the cell envelope. LPE phospholipase B (18:1), cell envelope, encoded by PAPLA_05497.
- phosphatidylethanolamine (1-18:1, 2-18:2) + H2O → linoleate + 1-acylglycerophosphoethanolamine (18:1) + H+ in the cell envelope. PE phospholipase B (1-18:1, 2-18:2), cell envelope, encoded by PAPLA_05497.
- 1-phosphatidyl-1D-myo-inositol (1-18:1, 2-18:1) + ATP → 1-phosphatidyl-1D-myo-inositol 3-phosphate (1-18:1, 2-18:1) + H+ + ADP in the vacuolar membrane. phosphatidylinositol 3-kinase (1-18:1, 2-18:1), vacuolar membrane, encoded by PAPLA_02262 and PAPLA_03964.
- 1-phosphatidyl-1D-myo-inositol 3-phosphate (1-18:1, 2-18:1) + ATP → 1-phosphatidyl-1D-myo-inositol 3,5-bisphosphate (1-18:1, 2-18:1) + H+ + ADP in the vacuolar membrane. PI 3-P 5-kinase (1-18:1, 2-18:1), vacuolar membrane, encoded by PAPLA_02729 or PAPLA_03129.
- 1-phosphatidyl-1D-myo-inositol 3,5-bisphosphate (1-18:1, 2-18:1) + H2O → 1-phosphatidyl-1D-myo-inositol 3-phosphate (1-18:1, 2-18:1) + phosphate in the vacuolar membrane. PI 3,5-P2 phosphatase (1-18:1, 2-18:1), vacuolar membrane, encoded by (PAPLA_03369 and PAPLA_05592) or (PAPLA_03369 and PAPLA_00633).
- 1-phosphatidyl-1D-myo-inositol (1-18:1, 2-18:2) + ATP → 1-phosphatidyl-1D-myo-inositol 3-phosphate (1-18:1, 2-18:2) + H+ + ADP in the vacuolar membrane. phosphatidylinositol 3-kinase (1-18:1, 2-18:2), vacuolar membrane, encoded by PAPLA_02262 and PAPLA_03964.
- 1-phosphatidyl-1D-myo-inositol 3-phosphate (1-18:1, 2-18:2) + ATP → 1-phosphatidyl-1D-myo-inositol 3,5-bisphosphate (1-18:1, 2-18:2) + H+ + ADP in the vacuolar membrane. PI 3-P 5-kinase (1-18:1, 2-18:2), vacuolar membrane, encoded by PAPLA_02729 or PAPLA_03129.
- 1-phosphatidyl-1D-myo-inositol 3,5-bisphosphate (1-18:1, 2-18:2) + H2O → 1-phosphatidyl-1D-myo-inositol 3-phosphate (1-18:1, 2-18:2) + phosphate in the vacuolar membrane. PI 3,5-P2 phosphatase (1-18:1, 2-18:2), vacuolar membrane, encoded by (PAPLA_03369 and PAPLA_05592) or (PAPLA_03369 and PAPLA_00633).
- 1-phosphatidyl-1D-myo-inositol (1-18:1, 2-18:1) + ATP → 1-phosphatidyl-1D-myo-inositol 4-phosphate (1-18:1, 2-18:1) + H+ + ADP in the vacuolar membrane. phosphatidylinositol 4-kinase (1-18:1, 2-18:1), vacuolar membrane, no gene assigned.
- 1-phosphatidyl-1D-myo-inositol (1-18:1, 2-18:2) + ATP → 1-phosphatidyl-1D-myo-inositol 4-phosphate (1-18:1, 2-18:2) + H+ + ADP in the vacuolar membrane. phosphatidylinositol 4-kinase (1-18:1, 2-18:2), vacuolar membrane, no gene assigned.
- 1-phosphatidyl-1D-myo-inositol (1-18:1, 2-18:1) + ATP → 1-phosphatidyl-1D-myo-inositol 4-phosphate (1-18:1, 2-18:1) + ADP + H+ in the nucleus. phosphatidylinositol 4-kinase (1-18:1, 2-18:1), nucleus, encoded by PAPLA_02367.
- 1-phosphatidyl-1D-myo-inositol 4-phosphate (1-18:1, 2-18:1) + ATP → 1-phosphatidyl-1D-myo-inositol 4,5-bisphosphate (1-18:1, 2-18:1) + ADP + H+ in the nucleus. PI 4-P 5-kinase (1-18:1, 2-18:1), nucleus, encoded by PAPLA_01574.
- 1-phosphatidyl-1D-myo-inositol 4,5-bisphosphate (1-18:1, 2-18:1) + H2O → diglyceride (1-18:1, 2-18:1) + 1D-myo-inositol 1,4,5-trisphosphate + H+ in the nucleus. PI 4,5-P2 phospholipase C (1-18:1, 2-18:1), nucleus, encoded by PAPLA_03893.
- 1-phosphatidyl-1D-myo-inositol (1-18:1, 2-18:2) + ATP → 1-phosphatidyl-1D-myo-inositol 4-phosphate (1-18:1, 2-18:2) + ADP + H+ in the nucleus. phosphatidylinositol 4-kinase (1-18:1, 2-18:2), nucleus, encoded by PAPLA_02367.
- 1-phosphatidyl-1D-myo-inositol 4-phosphate (1-18:1, 2-18:2) + ATP → 1-phosphatidyl-1D-myo-inositol 4,5-bisphosphate (1-18:1, 2-18:2) + ADP + H+ in the nucleus. PI 4-P 5-kinase (1-18:1, 2-18:2), nucleus, encoded by PAPLA_01574.
- 1-phosphatidyl-1D-myo-inositol 4,5-bisphosphate (1-18:1, 2-18:2) + H2O → diglyceride (1-18:1, 2-18:2) + 1D-myo-inositol 1,4,5-trisphosphate + H+ in the nucleus. PI 4,5-P2 phospholipase C (1-18:1, 2-18:2), nucleus, encoded by PAPLA_03893.
- 1-phosphatidyl-1D-myo-inositol 3,5-bisphosphate (1-18:1, 2-18:1) + H2O → 1-phosphatidyl-1D-myo-inositol 3-phosphate (1-18:1, 2-18:1) + phosphate in the cell envelope. PI 3,5-P2 phosphatase (1-18:1, 2-18:1), cell envelope, encoded by PAPLA_00633.
- 1-phosphatidyl-1D-myo-inositol 3-phosphate (1-18:1, 2-18:1) + H2O → 1-phosphatidyl-1D-myo-inositol (1-18:1, 2-18:1) + phosphate in the cell envelope. PI 3-P phosphatase (1-18:1, 2-18:1), cell envelope, encoded by PAPLA_00633.
- 1-phosphatidyl-1D-myo-inositol (1-18:1, 2-18:1) + ATP → 1-phosphatidyl-1D-myo-inositol 4-phosphate (1-18:1, 2-18:1) + H+ + ADP in the cell envelope. phosphatidylinositol 4-kinase (1-18:1, 2-18:1), cell envelope, encoded by PAPLA_02367.
- 1-phosphatidyl-1D-myo-inositol 4-phosphate (1-18:1, 2-18:1) + ATP → 1-phosphatidyl-1D-myo-inositol 4,5-bisphosphate (1-18:1, 2-18:1) + H+ + ADP in the cell envelope. PI 4-P 5-kinase (1-18:1, 2-18:1), cell envelope, encoded by PAPLA_01574.
- 1-phosphatidyl-1D-myo-inositol 4,5-bisphosphate (1-18:1, 2-18:1) + H2O → 1-phosphatidyl-1D-myo-inositol 4-phosphate (1-18:1, 2-18:1) + phosphate in the cell envelope. PI 4,5-P2 phosphatase (1-18:1, 2-18:1), cell envelope, encoded by PAPLA_00633.
- 1-phosphatidyl-1D-myo-inositol 4-phosphate (1-18:1, 2-18:1) + H2O → 1-phosphatidyl-1D-myo-inositol (1-18:1, 2-18:1) + phosphate in the cell envelope. PI 4-P phosphatase (1-18:1, 2-18:1), cell envelope, encoded by PAPLA_00633.
- 1-phosphatidyl-1D-myo-inositol (1-18:1, 2-18:1) + H2O → 1-acylglycerophosphoinositol (18:1) + H+ + oleate in the cell envelope. PI phospholipase B (1-18:1, 2-18:1), cell envelope, encoded by PAPLA_05497.
- 1-acylglycerophosphoinositol (18:1) + H2O → sn-glycero-3-phosphoinositol + H+ + oleate in the cell envelope. LPI phospholipase B (18:1), cell envelope, encoded by PAPLA_05497.
- 1-phosphatidyl-1D-myo-inositol 3,5-bisphosphate (1-18:1, 2-18:2) + H2O → 1-phosphatidyl-1D-myo-inositol 3-phosphate (1-18:1, 2-18:2) + phosphate in the cell envelope. PI 3,5-P2 phosphatase (1-18:1, 2-18:2), cell envelope, encoded by PAPLA_00633.
- 1-phosphatidyl-1D-myo-inositol 3-phosphate (1-18:1, 2-18:2) + H2O → 1-phosphatidyl-1D-myo-inositol (1-18:1, 2-18:2) + phosphate in the cell envelope. PI 3-P phosphatase (1-18:1, 2-18:2), cell envelope, encoded by PAPLA_00633.
- 1-phosphatidyl-1D-myo-inositol (1-18:1, 2-18:2) + ATP → 1-phosphatidyl-1D-myo-inositol 4-phosphate (1-18:1, 2-18:2) + H+ + ADP in the cell envelope. phosphatidylinositol 4-kinase (1-18:1, 2-18:2), cell envelope, encoded by PAPLA_02367.
- 1-phosphatidyl-1D-myo-inositol 4-phosphate (1-18:1, 2-18:2) + ATP → 1-phosphatidyl-1D-myo-inositol 4,5-bisphosphate (1-18:1, 2-18:2) + H+ + ADP in the cell envelope. PI 4-P 5-kinase (1-18:1, 2-18:2), cell envelope, encoded by PAPLA_01574.
- 1-phosphatidyl-1D-myo-inositol 4,5-bisphosphate (1-18:1, 2-18:2) + H2O → 1-phosphatidyl-1D-myo-inositol 4-phosphate (1-18:1, 2-18:2) + phosphate in the cell envelope. PI 4,5-P2 phosphatase (1-18:1, 2-18:2), cell envelope, encoded by PAPLA_00633.
- 1-phosphatidyl-1D-myo-inositol 4-phosphate (1-18:1, 2-18:2) + H2O → 1-phosphatidyl-1D-myo-inositol (1-18:1, 2-18:2) + phosphate in the cell envelope. PI 4-P phosphatase (1-18:1, 2-18:2), cell envelope, encoded by PAPLA_00633.
- 1-phosphatidyl-1D-myo-inositol (1-18:1, 2-18:2) + H2O → linoleate + 1-acylglycerophosphoinositol (18:1) + H+ in the cell envelope. PI phospholipase B (1-18:1, 2-18:2), cell envelope, encoded by PAPLA_05497.
- 1-phosphatidyl-1D-myo-inositol 3-phosphate (1-18:1, 2-18:1) + H2O → 1-phosphatidyl-1D-myo-inositol (1-18:1, 2-18:1) + phosphate in the Golgi membrane. PI 3-P phosphatase (1-18:1, 2-18:1), Golgi membrane, encoded by PAPLA_05592.
- 1-phosphatidyl-1D-myo-inositol (1-18:1, 2-18:1) [Golgi membrane] + ceramide-1 (C24) [Golgi] → diglyceride (1-18:1, 2-18:1) [Golgi membrane] + inositol-P-ceramide A (C24) [Golgi]. IPC synthase (PI (1-18:1, 2-18:1) ceramide-1 (C24)), encoded by PAPLA_04603 and PAPLA_04219.
- 1-phosphatidyl-1D-myo-inositol (1-18:1, 2-18:1) [Golgi membrane] + ceramide-1 (C26) [Golgi] → diglyceride (1-18:1, 2-18:1) [Golgi membrane] + inositol-P-ceramide A (C26) [Golgi]. IPC synthase (PI (1-18:1, 2-18:1) ceramide-1 (C26)), encoded by PAPLA_04603 and PAPLA_04219.
- 1-phosphatidyl-1D-myo-inositol (1-18:1, 2-18:1) + ATP → 1-phosphatidyl-1D-myo-inositol 4-phosphate (1-18:1, 2-18:1) + H+ + ADP in the Golgi membrane. phosphatidylinositol 4-kinase (1-18:1, 2-18:1), Golgi membrane, encoded by (PAPLA_00428 and PAPLA_02367) or PAPLA_02367.
- 1-phosphatidyl-1D-myo-inositol 4-phosphate (1-18:1, 2-18:1) + H2O → 1-phosphatidyl-1D-myo-inositol (1-18:1, 2-18:1) + phosphate in the Golgi membrane. PI 4-P phosphatase (1-18:1, 2-18:1), Golgi membrane, encoded by PAPLA_00633 or PAPLA_05592.
- 1-phosphatidyl-1D-myo-inositol 3-phosphate (1-18:1, 2-18:2) + H2O → 1-phosphatidyl-1D-myo-inositol (1-18:1, 2-18:2) + phosphate in the Golgi membrane. PI 3-P phosphatase (1-18:1, 2-18:2), Golgi membrane, encoded by PAPLA_05592.
- 1-phosphatidyl-1D-myo-inositol (1-18:1, 2-18:2) [Golgi membrane] + ceramide-1 (C24) [Golgi] → diglyceride (1-18:1, 2-18:2) [Golgi membrane] + inositol-P-ceramide A (C24) [Golgi]. IPC synthase (PI (1-18:1, 2-18:2) ceramide-1 (C24)), encoded by PAPLA_04603 and PAPLA_04219.
- 1-phosphatidyl-1D-myo-inositol (1-18:1, 2-18:2) [Golgi membrane] + ceramide-1 (C26) [Golgi] → diglyceride (1-18:1, 2-18:2) [Golgi membrane] + inositol-P-ceramide A (C26) [Golgi]. IPC synthase (PI (1-18:1, 2-18:2) ceramide-1 (C26)), encoded by PAPLA_04603 and PAPLA_04219.
- 1-phosphatidyl-1D-myo-inositol (1-18:1, 2-18:2) + ATP → 1-phosphatidyl-1D-myo-inositol 4-phosphate (1-18:1, 2-18:2) + H+ + ADP in the Golgi membrane. phosphatidylinositol 4-kinase (1-18:1, 2-18:2), Golgi membrane, encoded by (PAPLA_00428 and PAPLA_02367) or PAPLA_02367.
- 1-phosphatidyl-1D-myo-inositol 4-phosphate (1-18:1, 2-18:2) + H2O → 1-phosphatidyl-1D-myo-inositol (1-18:1, 2-18:2) + phosphate in the Golgi membrane. PI 4-P phosphatase (1-18:1, 2-18:2), Golgi membrane, encoded by PAPLA_00633 or PAPLA_05592.
- 1-phosphatidyl-1D-myo-inositol 4-phosphate (1-18:1, 2-18:1) + H2O → 1-phosphatidyl-1D-myo-inositol (1-18:1, 2-18:1) + phosphate in the endoplasmic reticulum membrane. PI 4-P phosphatase (1-18:1, 2-18:1), endoplasmic reticulum membrane, encoded by PAPLA_00633 or PAPLA_05592.
- 1-phosphatidyl-1D-myo-inositol 4-phosphate (1-18:1, 2-18:2) + H2O → 1-phosphatidyl-1D-myo-inositol (1-18:1, 2-18:2) + phosphate in the endoplasmic reticulum membrane. PI 4-P phosphatase (1-18:1, 2-18:2), endoplasmic reticulum membrane, encoded by PAPLA_00633 or PAPLA_05592.
- phosphatidyl-L-serine (1-18:1, 2-18:1) + H+ → phosphatidylethanolamine (1-18:1, 2-18:1) + CO2 in the mitochondrial membrane. PS decarboxylase (1-18:1, 2-18:1), mitochondrial membrane, encoded by PAPLA_00279.
- phosphatidyl-L-serine (1-18:1, 2-18:2) + H+ → phosphatidylethanolamine (1-18:1, 2-18:2) + CO2 in the mitochondrial membrane. PS decarboxylase (1-18:1, 2-18:2), mitochondrial membrane, encoded by PAPLA_00279.
- phosphatidyl-L-serine (1-18:1, 2-18:1) + H+ → phosphatidylethanolamine (1-18:1, 2-18:1) + CO2 in the vacuolar membrane. PS decarboxylase (1-18:1, 2-18:1), vacuolar membrane, encoded by PAPLA_01262 or PAPLA_02654.
- phosphatidyl-L-serine (1-18:1, 2-18:2) + H+ → phosphatidylethanolamine (1-18:1, 2-18:2) + CO2 in the vacuolar membrane. PS decarboxylase (1-18:1, 2-18:2), vacuolar membrane, encoded by PAPLA_01262 or PAPLA_02654.
- phosphatidyl-L-serine (1-18:1, 2-18:1) + H2O → 1-acylglycerophosphoserine (18:1) + H+ + oleate in the cell envelope. PS phospholipase B (1-18:1, 2-18:1), cell envelope, encoded by PAPLA_05497.
- 1-acylglycerophosphoserine (18:1) + H2O → sn-glycero-3-phosphoserine + H+ + oleate in the cell envelope. LPS phospholipase B (18:1), cell envelope, encoded by PAPLA_05497.
- phosphatidyl-L-serine (1-18:1, 2-18:2) + H2O → linoleate + 1-acylglycerophosphoserine (18:1) + H+ in the cell envelope. PS phospholipase B (1-18:1, 2-18:2), cell envelope, encoded by PAPLA_05497.
- 1-phosphatidyl-1D-myo-inositol 4,5-bisphosphate (1-16:0, 2-18:1) [cytoplasm] ⇌ 1-phosphatidyl-1D-myo-inositol 4,5-bisphosphate (1-16:0, 2-18:1) [endoplasmic reticulum membrane]. 1-phosphatidyl-1D-myo-inositol 4,5-bisphosphate (1-16:0, 2-18:1) transport, cytoplasm-endoplasmic reticulum membrane, no gene assigned.
- 1-phosphatidyl-1D-myo-inositol 4,5-bisphosphate (1-16:0, 2-18:2) [cytoplasm] ⇌ 1-phosphatidyl-1D-myo-inositol 4,5-bisphosphate (1-16:0, 2-18:2) [endoplasmic reticulum membrane]. 1-phosphatidyl-1D-myo-inositol 4,5-bisphosphate (1-16:0, 2-18:2) transport, cytoplasm-endoplasmic reticulum membrane, no gene assigned.
- 1-phosphatidyl-1D-myo-inositol 4,5-bisphosphate (1-18:0, 2-18:1) [cytoplasm] ⇌ 1-phosphatidyl-1D-myo-inositol 4,5-bisphosphate (1-18:0, 2-18:1) [endoplasmic reticulum membrane]. 1-phosphatidyl-1D-myo-inositol 4,5-bisphosphate (1-18:0, 2-18:1) transport, cytoplasm-endoplasmic reticulum membrane, no gene assigned.
- 1-phosphatidyl-1D-myo-inositol 4,5-bisphosphate (1-18:0, 2-18:2) [cytoplasm] ⇌ 1-phosphatidyl-1D-myo-inositol 4,5-bisphosphate (1-18:0, 2-18:2) [endoplasmic reticulum membrane]. 1-phosphatidyl-1D-myo-inositol 4,5-bisphosphate (1-18:0, 2-18:2) transport, cytoplasm-endoplasmic reticulum membrane, no gene assigned.
- triglyceride (1-16:0, 2-18:1, 3-16:0) [endoplasmic reticulum membrane] ⇌ triglyceride (1-16:0, 2-18:1, 3-16:0) [lipid particle]. TAG (1-16:0, 2-18:1, 3-16:0) transport, ER membrane-lipid particle, no gene assigned.
- triglyceride (1-16:0, 2-18:1, 3-18:0) [endoplasmic reticulum membrane] ⇌ triglyceride (1-16:0, 2-18:1, 3-18:0) [lipid particle]. TAG (1-16:0, 2-18:1, 3-18:0) transport, ER membrane-lipid particle, no gene assigned.
- triglyceride (1-16:0, 2-18:2, 3-16:0) [endoplasmic reticulum membrane] ⇌ triglyceride (1-16:0, 2-18:2, 3-16:0) [lipid particle]. TAG (1-16:0, 2-18:2, 3-16:0) transport, ER membrane-lipid particle, no gene assigned.
- triglyceride (1-16:0, 2-18:2, 3-18:0) [endoplasmic reticulum membrane] ⇌ triglyceride (1-16:0, 2-18:2, 3-18:0) [lipid particle]. TAG (1-16:0, 2-18:2, 3-18:0) transport, ER membrane-lipid particle, no gene assigned.
- triglyceride (1-18:0, 2-18:1, 3-16:0) [endoplasmic reticulum membrane] ⇌ triglyceride (1-18:0, 2-18:1, 3-16:0) [lipid particle]. TAG (1-18:0, 2-18:1, 3-16:0) transport, ER membrane-lipid particle, no gene assigned.
- triglyceride (1-18:0, 2-18:1, 3-18:0) [endoplasmic reticulum membrane] ⇌ triglyceride (1-18:0, 2-18:1, 3-18:0) [lipid particle]. TAG (1-18:0, 2-18:1, 3-18:0) transport, ER membrane-lipid particle, no gene assigned.
- triglyceride (1-18:0, 2-18:2, 3-16:0) [endoplasmic reticulum membrane] ⇌ triglyceride (1-18:0, 2-18:2, 3-16:0) [lipid particle]. TAG (1-18:0, 2-18:2, 3-16:0) transport, ER membrane-lipid particle, no gene assigned.
- triglyceride (1-18:0, 2-18:2, 3-18:0) [endoplasmic reticulum membrane] ⇌ triglyceride (1-18:0, 2-18:2, 3-18:0) [lipid particle]. TAG (1-18:0, 2-18:2, 3-18:0) transport, ER membrane-lipid particle, no gene assigned.
- linoleate → 0.28044 C18:2 chain + 0.28145 fatty acid backbone in the cytoplasm. linoleate [cytoplasmcell envelope] SLIME rxn, no gene assigned.
- 1-monoglyceride (16:0) [endoplasmic reticulum membrane] → 0.3305 1-monoglyceride backbone [lipid particle] + 0.25642 C16:0 chain [cytoplasm]. 1-monoglyceride (16:0) [endoplasmic reticulum membrane] SLIME rxn, no gene assigned.
- 1-monoglyceride (18:0) [endoplasmic reticulum membrane] → 0.35856 1-monoglyceride backbone [lipid particle] + 0.28448 C18:0 chain [cytoplasm]. 1-monoglyceride (18:0) [endoplasmic reticulum membrane] SLIME rxn, no gene assigned.
- 4-amino-4-deoxychorismate → 4-aminobenzoate + H+ + pyruvate in the cytoplasm. 4-aminobenzoate synthase (EC 4.1.3.38), encoded by PAPLA_03832.
- 4-aminobenzoate [cytoplasm] ⇌ 4-aminobenzoate [extracellular]. 4-aminobenzoate transport, no gene assigned.
- 4-aminobenzoate [cytoplasm] ⇌ 4-aminobenzoate [mitochondrion]. 4-aminobenzoate transport, no gene assigned.
- CO2 + H2O ⇌ bicarbonate + H+ in the cytoplasm. bicarbonate formation, encoded by PAPLA_02552 or PAPLA_04423.
- bicarbonate [cytoplasm] ⇌ bicarbonate [nucleus]. bicarbonate transport, no gene assigned.
- L-glutamic 5-semialdehyde ⇌ 1-pyrroline-5-carboxylate + H+ + H2O in the cytoplasm. L-glutamate 5-semialdehyde dehydratase, no gene assigned.
- 5-amino-6-(5-phosphoribitylamino)uracil + H2O → 5-amino-6-(D-ribitylamino)uracil + phosphate in the cytoplasm. pyrimidine phosphatase, no gene assigned.
- ADP [cytoplasm] + ATP [mitochondrion] ⇌ ADP [mitochondrion] + ATP [cytoplasm]. ADP/ATP transporter, encoded by PAPLA_00648.
- 5-aminolevulinate [extracellular] + H+ [extracellular] → 5-aminolevulinate [cytoplasm] + H+ [cytoplasm]. 5-aminolevulinate transport, encoded by PAPLA_05136.
- 5-aminolevulinate [cytoplasm] ⇌ 5-aminolevulinate [mitochondrion]. 5-aminolevulinate transport, no gene assigned.
- GDP [mitochondrion] + GTP [cytoplasm] + H+ [cytoplasm] → GDP [cytoplasm] + GTP [mitochondrion] + H+ [mitochondrion]. GTP/GDP translocase, encoded by PAPLA_02744 or PAPLA_02831.
- 2 H+ [extracellular] + urea [extracellular] ⇌ 2 H+ [cytoplasm] + urea [cytoplasm]. urea transport, encoded by PAPLA_01018 or PAPLA_01020.
- ATP + FMN + H+ → diphosphate + FAD in the mitochondrion. FMN adenylyltransferase, encoded by PAPLA_01619.
- RX + glutathione ⇌ HX + R-S-glutathione in the endoplasmic reticulum. Glutathione S-transferase 1 (EC 2.5.1.18) (GST-I), encoded by PAPLA_02528.
- ATP + alpha-D-Galactose → ADP + alpha-D-galactose 1-phosphate + H+ in the cytoplasm. ATP:alpha-D-galactose 1-phosphotransferase, encoded by PAPLA_04097.
- putrescine [cytoplasm] → putrescine [extracellular]. putrescine excretion, encoded by PAPLA_05136. Closed in the default model.
- H+ [cytoplasm] + putrescine [extracellular] ⇌ H+ [extracellular] + putrescine [cytoplasm]. putrescine transport, encoded by PAPLA_00248 or PAPLA_00387 or PAPLA_00729 or PAPLA_01378 or PAPLA_02050 or PAPLA_03541 or PAPLA_04028.
- H+ [vacuole] + putrescine [cytoplasm] ⇌ H+ [cytoplasm] + putrescine [vacuole]. putrescine transport, encoded by PAPLA_00248 or PAPLA_00387 or PAPLA_00729 or PAPLA_01378 or PAPLA_02050 or PAPLA_03541 or PAPLA_04028.
- 1,2-diacylglycerol 3-diphosphate (1-18:1, 2-18:1) + H2O → phosphatidate (1-18:1, 2-18:1) + phosphate + H+ in the vacuolar membrane. DGPP phosphatase (1-18:1, 2-18:1), vacuolar membrane, encoded by PAPLA_05340.
- phosphatidate (1-18:1, 2-18:1) + ATP ⇌ 1,2-diacylglycerol 3-diphosphate (1-18:1, 2-18:1) + ADP in the vacuolar membrane. PA kinase (1-18:1, 2-18:1), vacuolar membrane, no gene assigned.
- phosphatidate (1-18:1, 2-18:1) + H2O → diglyceride (1-18:1, 2-18:1) + phosphate in the vacuolar membrane. PA phosphatase (1-18:1, 2-18:1), vacuolar membrane, encoded by PAPLA_05340.
- 1,2-diacylglycerol 3-diphosphate (1-18:1, 2-18:2) + H2O → phosphatidate (1-18:1, 2-18:2) + phosphate + H+ in the vacuolar membrane. DGPP phosphatase (1-18:1, 2-18:2), vacuolar membrane, encoded by PAPLA_05340.
- phosphatidate (1-18:1, 2-18:2) + ATP ⇌ 1,2-diacylglycerol 3-diphosphate (1-18:1, 2-18:2) + ADP in the vacuolar membrane. PA kinase (1-18:1, 2-18:2), vacuolar membrane, no gene assigned.
- phosphatidate (1-18:1, 2-18:2) + H2O → diglyceride (1-18:1, 2-18:2) + phosphate in the vacuolar membrane. PA phosphatase (1-18:1, 2-18:2), vacuolar membrane, encoded by PAPLA_05340.